Kinetic measurements of one enzymatic reaction
Bacillus subtilis: subtilisin (EC 3.4.21.62). Source: Subtilisin from Bacillus subtilis strain 72. The influence of substrate structure, temperature and pH on catalytic properties (PMID 1737049).
  forward direction; rate law Michaelis-Menten; pH 8.5, 25 °C; kcat/Km(Benzyloxycarbonyl-Pro-Leu-p-nitroanilide) 1.39e+04 M^-1 s^-1, Km(Benzyloxycarbonyl-Pro-Leu-p-nitroanilide) 5.38e-05 M, kcat 0.687 s^-1

Reaction: H2O + Benzyloxycarbonyl-Pro-Leu-p-nitroanilide <-> 4-Nitroaniline + Benzyloxycarbonyl-Pro-Leu (SABIO-RK)
MetaNetX Reaction: MNXR132268